Streptoduocin (BAN)
KEGG drug D07432
Also called: Streptomycin sulfate and dihydrostreptomycin sulfate

Properties:
* Component: Dihydrostreptomycin sulfate, Streptomycin sulfate

Efficacy:
* Antibacterial

Class:
* Antibacterial
* DG01447  Aminoglycoside antibiotic

Classification:
* Anatomical Therapeutic Chemical (ATC) classification > J ANTIINFECTIVES FOR SYSTEMIC USE > J01 ANTIBACTERIALS FOR SYSTEMIC USE > J01G AMINOGLYCOSIDE ANTIBACTERIALS > J01GA Streptomycins > J01GA02 Streptoduocin

Comment:
* ATC code: J01GA02

Cross-references:
* PubChem: 51091764
